ACE2: a key modulator of the renin-angiotensin system and pregnancy
ACE2: a key modulator of the renin-angiotensin system and pregnancy. Sonia Tamanna, et al. Am J Physiol Regul Integr Comp Physiol. 2021 Dec 1;321(6):R833-R843. PMC8862784, F2

Angiotensin-driven oxidative stress and inflammation pathways. ANG II/AT1R signaling enhances NF-κB-mediated translation of proinflammatory factors and, in turn, increases inflammatory cell recruitment. ANG II/AT1R signaling enhances NAD(P)H oxidase activation to increase reactive oxygen species (ROS) and enhance markers of oxidative stress. Increased ROS levels further enhance NF-κB-mediated translation. The actions of ACE2 in degrading ANG II and producing Ang-(1–7) will result in activation of the Ang-(1–7)/MasR pathway. Ang-(1–7)/MasR signaling reduces inflammation by inhibiting NAD(P)H oxidase and/or NF-κB-mediated oxidative stress and inflammation. Furthermore, Ang-(1–7)/MasR signaling enhances Nrf-2-mediated antioxidant and cytoprotective gene translation. ACE, angiotensin-converting enzyme; ACE2, angiotensin-converting enzyme 2; ANG, angiotensin; AT1R, angiotensin II type 1 receptor; eNOS, endothelial nitric oxide synthase; HO-1, hemoxygenase 1; IL, interleukin; MasR, Mas receptor; MCP-1, monocyte chemoattractant protein-1; NF-κB, nuclear factor-κB; Nrf2, nuclear factor-erythroid-2-related factor; NQO1, NAD(P)H quinone dehydrogenase 1; ROS, reactive oxygen species; SOD, superoxide dismutase; TNF-α, tumor necrosis factor-α; TGF-β, transforming growth factor-β.

Possible Homo sapiens genes, matched automatically to the figure's text: ACE, IL1B, TNF, ACE2, NQO1
